A human disease entry

## Genes
- KIF5A (kinesin family member 5A)

## Networks
- Cytoskeleton in neurons (nt06541)

The disease described above: Neonatal intractable myoclonus
KEGG disease H02819
Category: Nervous system disease

Neonatal intractable myoclonus (NEIMY) is a neurologic disorder characterized by severe infantile-onset myoclonus, hypotonia, optic nerve abnormalities, dysphagia, apnea, and early developmental arrest. Mutations of KIF5A, which encodes a neuron-specific kinesin-heavy chain involved in the intracellular transport of mitochondria and other cargoes, have been reported to be associated with this disease.

## Classification
- Human diseases in ICD-11 classification > 08 Diseases of the nervous system > Movement disorders > 8A06  Myoclonic disorders
- Pathway-based classification of diseases > Cellular process > nt06541  Cytoskeleton in neurons

## Cross-references
- ICD-11: 8A06.Y
- OMIM: 617235

## References
- Duis J et al. KIF5A mutations cause an infantile onset phenotype including severe myoclonus with evidence of mitochondrial dysfunction. Ann Neurol 80:633-7 (2016) doi:10.1002/ana.24744
- Rydzanicz M et al. KIF5A de novo mutation associated with myoclonic seizures and neonatal onset progressive leukoencephalopathy. Clin Genet 91:769-773 (2017) doi:10.1111/cge.12831
